Therapeutic agents targeting the Ang/Tie2 signaling pathway
Insights to Ang/Tie signaling pathway: another rosy dawn for treating retinal and choroidal vascular diseases. Lulu Sha, et al. J Transl Med. 2024;22(NA). PMC11451039, F4

Therapeutic agents targeting the Ang/Tie2 signaling pathway. (A): AKB-9778 is administered by subcutaneous injection. AXT107, nesvacumab and faricimab are administered by intravitreal injection. (B): AXT107 inhibits VEGF-mediated signaling pathways and promotes Tie2 activation. COMP-Ang1 activates Tie2 with stronger agonistic activity than the native Ang1. Both AKB-9778 and ARP-1536 inhibit the activity of VE-PTP, thus activating Tie2. (C): Nesvacumab is an anti-Ang2 monoclonal antibody. Faricimab is a bispecific antibody that can binds to VEGFA and Ang2 with high affinity. Vanucizumab is a bispecific antibody that targets both VEGFA and Ang2. AMG 386 is an antibody that effectively blocks the binding between Tie2 and ligands angiopoietin (Ang1 and Ang2). ABTAA is a dual functional antibody that binds Ang2 and activates Tie2. Created with BioRender.com

Candidate Homo sapiens genes, from OCR of the figure and alias matching: VEGFA, VEGFB, VEGFC, VEGFD, PGF, TIE1, TEK, PTPRB, KDR, ANGPT1, TM7SF2, ANGPT2, VPS51
